# Dystrophin-associated glycoprotein complex DGC (Dag1, Dp71f, Utrn), retinal glia cells
Organism: Rattus norvegicus
Source: CORUM 5.0

Subunits:
1. Dag1
2. Dmd
3. Utrn